MNXR167251: reaction in the MetaNetX namespace

Reaction: AH2 + 3-hydroxypyruvate + NH4(+) = A + D-serine + H2O
Not balanced or not checked.

The same reaction in each source database:
- Rhea 37019: D-serine + A + H2O = 3-hydroxypyruvate + AH2 + NH4(+)
